Type: protein
Organism: Homo sapiens

Curated causal relations that act on it:
NOTCH (protein family: NOTCH1, NOTCH2, NOTCH4, NOTCH3) increases the expression of [this protein] by transcriptional regulation (indirect).
  Evidence (PMID 11044625; Homo sapiens, muscle, smooth muscle): The intracellular part of the notch receptor is cleaved off and translocates to the nucleus, where it binds to the transcription factor rbp-j.

NOTCH1 (Neurogenic locus notch homolog protein 1) increases the expression of [this protein] by transcriptional regulation (indirect).
  Evidence (PMID 11044625; Homo sapiens, muscle, smooth muscle): These data confirm [this protein] as a notch1 target gene that is likely involved in somite formation and patterning.

NOTCH3 (Neurogenic locus notch homolog protein 3) increases the expression of [this protein] by transcriptional regulation (indirect).
  Evidence (PMID 11044625; Homo sapiens, muscle, smooth muscle): In the latter, [this protein] is coexpressed with notch3, so far the only notch pathway gene detected in vascular smooth muscles (fig. 2h,i;joutel et al., 2000). Both genes are also coexpressed during late thymus development and our own promoter studies further suggest a potential regulation of [this protein] transcription by notch3.

Regulated entity: HEYL
Identifier: Q9NQ87
Protein name: Hairy/enhancer-of-split related with YRPW motif-like protein